The proposed biosynthetic pathway of anguibactin (81)
Chemistry and Biology of Siderophores from Marine Microbes. Jianwei Chen, et al. Mar Drugs. 2019 Oct;17(10):562. PMC6836290, S3
